MNXR97330: Delta5 desaturase (18:1(11Z)/18:3(5Z,9Z,12Z)) (DGTS)

Reaction: 2 NADH (MNXM10) + Diacylglyceryl-N,N,N-trimethylhomoserine (18:1(11Z)/18:2(9Z,12Z)) (MNXM146549) + O2 (MNXM735438) = Diacylglyceryl-N,N,N-trimethylhomoserine (18:1(11Z)/18:3(5Z,9Z,12Z)) (MNXM146550) + 2 NAD(+) (MNXM8) + 2 H2O (WATER)
Not balanced or not checked.
Compounds:
- NADH (MNXM10; chebi:57945), C21H27N7O14P2, charge -2, SMILES NC(=O)C1=CN([C@@H]2O[C@H](COP(=O)([O-])OP(=O)([O-])OC[C@H]3O[C@@H](N4C=NC5=C4N=CN=C5N)[C@H](O)[C@@H]3O)[C@@H](O)[C@H]2O)C=CC1
- Diacylglyceryl-N,N,N-trimethylhomoserine (18:1(11Z)/18:2(9Z,12Z)) (MNXM146549; biggM:dgts18111Z1829Z12Z)
- O2 (MNXM735438; chebi:15379), O2, charge 0, SMILES O=O
- Diacylglyceryl-N,N,N-trimethylhomoserine (18:1(11Z)/18:3(5Z,9Z,12Z)) (MNXM146550; biggM:dgts18111Z1835Z9Z12Z)
- NAD(+) (MNXM8; chebi:57540), C21H26N7O14P2, charge -1, SMILES NC(=O)C1=CC=C[N+]([C@@H]2O[C@H](COP(=O)([O-])OP(=O)([O-])OC[C@H]3O[C@@H](N4C=NC5=C4N=CN=C5N)[C@H](O)[C@@H]3O)[C@@H](O)[C@H]2O)=C1
- H2O (WATER; mnx:WATER), H2O, charge 0, SMILES [H]O[H]

The same reaction in each source database:
- BiGG DGTSD5DS18111Z1835Z9Z12Z (Delta5 desaturase (18:1(11Z)/18:3(5Z,9Z,12Z)) (DGTS)): 2 H2O H2O + 2 Nicotinamide adenine dinucleotide + Diacylglyceryl-N,N,N-trimethylhomoserine (18:1(11Z)/18:3(5Z,9Z,12Z)) = 2 Nicotinamide adenine dinucleotide - reduced + O2 O2 + Diacylglyceryl-N,N,N-trimethylhomoserine (18:1(11Z)/18:2(9Z,12Z))
- ModelSEED rxn34933 (delta5 desaturase (18:1(11Z)/18:3(5Z,9Z,12Z)) (DGTS); R_DGTSD5DS18111Z1835Z9Z12Z): 2 NADH + O2 + 2 H+ + diacylglyceryl-N,N,N-trimethylhomoserine (18:1(11Z)/18:2(9Z,12Z)) = 2 H2O + 2 NAD + diacylglyceryl-N,N,N-trimethylhomoserine (18:1(11Z)/18:3(5Z,9Z,12Z))
